oripavine,2-oxoglutarate:oxygen oxidoreductase (6-O-demethylating)
KEGG reaction R03698

## Equation
Oripavine + 2-Oxoglutarate + Oxygen <=> Morphinone + Formaldehyde + Succinate + CO2

## Compounds
* Oxygen (C00007, O2)
* CO2 (C00011, CO2)
* 2-Oxoglutarate (C00026, C5H6O5)
* Succinate (C00042, C4H6O4)
* Formaldehyde (C00067, CH2O)
* Morphinone (C01735, C17H17NO3)
* Oripavine (C06175, C18H19NO3)

## Substrate-product pairs
* Morphinone / Oripavine (RC01885)
* Formaldehyde / Oripavine (RC02542)

## Pathways
* Isoquinoline alkaloid biosynthesis (map00950)
* Metabolic pathways (map01100)
* Biosynthesis of secondary metabolites (map01110)

## Modules
* Morphine biosynthesis, (S)-reticuline => morphine (M00944)

## Enzymes
* thebaine 6-O-demethylase (EC 1.14.11.31)

## Orthologs
* thebaine 6-O-demethylase (T6ODM, K14976)
